MNXR195773: 3,4-Dihydroxy-9,10-secoandrosta-1,3,5(10)-triene-9,17-dione:oxygen 4,5-oxidoreductase (decyclizing)

Reaction: 3-Hydroxy-5,9,17-trioxo-4,5:9,10-disecoandrosta-1(10),2-dien-4-oate + H(+) = 3,4-dihydroxy-9,10-secoandrosta-1,3,5(10)-triene-9,17-dione + O2
Mass and charge balanced.
Compounds:
- 3-Hydroxy-5,9,17-trioxo-4,5:9,10-disecoandrosta-1(10),2-dien-4-oate (MNXM1371572; seedM:cpd02941), C19H23O6, charge -1, SMILES CC(C=CC(=O)C(=O)[O-])C(=O)CC[C@@H]1C(=O)CC[C@]2(C)C(=O)CC[C@@H]12
- H(+) (MNXM1; mnx:PROTON), H, charge 1, SMILES [H+]
- 3,4-dihydroxy-9,10-secoandrosta-1,3,5(10)-triene-9,17-dione (MNXM2606; chebi:15896), C19H24O4, charge 0, SMILES CC1=CC=C(O)C(O)=C1CC[C@@H]1C(=O)CC[C@]2(C)C(=O)CC[C@@H]12
- O2 (MNXM735438; chebi:15379), O2, charge 0, SMILES O=O
EC numbers: 1.13.11.25 (3,4-dihydroxy-9,10-secoandrosta-1,3,5(10)-triene-9,17-dione 4,5-dioxygenase)

The same reaction in each source database:
- ModelSEED rxn03152 (3,4-Dihydroxy-9,10-secoandrosta-1,3,5(10)-triene-9,17-dione:oxygen 4,5-oxidoreductase (decyclizing); 3,4-Dihydroxy-9,10-secoandrosta-1,3,5(10)-triene-9,17-dione:oxygen; 3,4-dihydroxy-9,10-secoandrosta-1,3,5(10)-triene-9,17-dione 4,5-dioxygenase; 3,4-dihydroxy-9,10-secoandrosta-1,3,5(10)-triene-9,17-dione:oxygen 4,5-oxidoreductase (decyclizing); 3-alkylcatechol 2,3-dioxygenase; 4,5-oxidoreductase (decyclizing); R04597; steroid 4,5-dioxygenase): O2 + 3,4-Dihydroxy-9,10-secoandrosta-1,3,5(10)-triene-9,17-dione = H+ + 3-Hydroxy-5,9,17-trioxo-4,5:9,10-disecoandrosta-1(10),2-dien-4-oate
